Organism: Homo sapiens
Source: DisGeNet, disease

Members (4):
1. ADORA2A, GABRB3, LMX1B, MEIS1

Category: Sleeplessness